# BETHKE_35S-ERF104-35S-ERF1_UP

Organism: Arabidopsis thaliana
Source: PlantGSEA

Upregulated genes in 35S::ERF104 (atH1 25K chip) & 35S::ERF1 (8K chip, Lorenzo et al. 2002) (Table S C PubmedID:19416906)

Mitogen-activated protein kinase (MAPK)¨Cmediated responses are in part regulated by the repertoire of MAPK substrates, which is still poorly eluciDated in plants. Here, the in vivo enzyme¨Csubstrate interaction of the Arabidopsis thaliana MAP kinase, MPK6, with an ethylene response factor (ERF104) is shown by fluorescence resonance energy transfer. The interaction was rapidly lost in response to flagellin-derived flg22 peptide. This complex disruption requires not only MPK6 activity, which also affects ERF104 stability via phosphorylation, but also ethylene signaling. The latter points to a novel role of ethylene in substrate release, presumably allowing the liberated ERF104 to access target genes. Microarray Data show enrichment of GCC motifs in the promoters of ERF104¨Cup-regulated genes, many of which are stress related. ERF104 is a vital regulator of basal immunity, as altered expression in both erf104 and overexpressors led to more growth inhibition by flg22 and enhanced susceptibility to a non-adapted bacterial pathogen

Genes (22):
AT1G59960, AT1G61360, AT2G04400, AT2G18690, AT2G43590, AT4G16660, AT4G24350, AT4G25900, AT4G27300, AT5G25930, AT5G44290, EDA9, JAL34, MYB51, NIT4, NRT1.8, PDF1.2, PGDH, PR5, RBOHD, SIB2, YLS5

Authors: Liming Lai and Xijin Ge
Collection: Literature
